Curated chemical-gene interactions, Comparative Toxicogenomics Database (part 53 of 110)
Organism: Homo sapiens

- [NOG protein co-treated with Valproic Acid co-treated with the compound co-treated with 4-(5-benzo(1,3)dioxol-5-yl-4-pyridin-2-yl-1H-imidazol-2-yl)benzamide] results in decreased expression of LRRC55 mRNA (PMID 27188386)
- [NOG protein co-treated with Vorinostat co-treated with the compound co-treated with 4-(5-benzo(1,3)dioxol-5-yl-4-pyridin-2-yl-1H-imidazol-2-yl)benzamide] results in decreased expression of LRRC55 mRNA (PMID 27188386)
- [NOG protein co-treated with Phenylmercuric Acetate co-treated with the compound co-treated with 4-(5-benzo(1,3)dioxol-5-yl-4-pyridin-2-yl-1H-imidazol-2-yl)benzamide] results in increased expression of LRRC69 mRNA (PMID 27188386)
- [NOG protein co-treated with entinostat co-treated with the compound co-treated with 4-(5-benzo(1,3)dioxol-5-yl-4-pyridin-2-yl-1H-imidazol-2-yl)benzamide] results in decreased expression of LRRC8B mRNA (PMID 27188386)
- [NOG protein co-treated with Panobinostat co-treated with the compound co-treated with 4-(5-benzo(1,3)dioxol-5-yl-4-pyridin-2-yl-1H-imidazol-2-yl)benzamide] results in decreased expression of LRRC8B mRNA (PMID 27188386)
- [NOG protein co-treated with Phenylmercuric Acetate co-treated with the compound co-treated with 4-(5-benzo(1,3)dioxol-5-yl-4-pyridin-2-yl-1H-imidazol-2-yl)benzamide] results in decreased expression of LRRC8B mRNA (PMID 27188386)
- [NOG protein co-treated with trichostatin A co-treated with the compound co-treated with 4-(5-benzo(1,3)dioxol-5-yl-4-pyridin-2-yl-1H-imidazol-2-yl)benzamide] results in decreased expression of LRRC8B mRNA (PMID 27188386)
- [NOG protein co-treated with Valproic Acid co-treated with the compound co-treated with 4-(5-benzo(1,3)dioxol-5-yl-4-pyridin-2-yl-1H-imidazol-2-yl)benzamide] results in decreased expression of LRRC8B mRNA (PMID 27188386)
- [NOG protein co-treated with entinostat co-treated with the compound co-treated with 4-(5-benzo(1,3)dioxol-5-yl-4-pyridin-2-yl-1H-imidazol-2-yl)benzamide] results in decreased expression of LRRC8C mRNA (PMID 27188386)
- [NOG protein co-treated with Phenylmercuric Acetate co-treated with the compound co-treated with 4-(5-benzo(1,3)dioxol-5-yl-4-pyridin-2-yl-1H-imidazol-2-yl)benzamide] results in increased expression of LRRC8C mRNA (PMID 27188386)
- [NOG protein co-treated with trichostatin A co-treated with the compound co-treated with 4-(5-benzo(1,3)dioxol-5-yl-4-pyridin-2-yl-1H-imidazol-2-yl)benzamide] results in decreased expression of LRRC8C mRNA (PMID 27188386)
- [NOG protein co-treated with entinostat co-treated with the compound co-treated with 4-(5-benzo(1,3)dioxol-5-yl-4-pyridin-2-yl-1H-imidazol-2-yl)benzamide] results in increased expression of LRRC8E mRNA (PMID 27188386)
- [NOG protein co-treated with Panobinostat co-treated with the compound co-treated with 4-(5-benzo(1,3)dioxol-5-yl-4-pyridin-2-yl-1H-imidazol-2-yl)benzamide] results in increased expression of LRRC8E mRNA (PMID 27188386)
- [NOG protein co-treated with entinostat co-treated with the compound co-treated with 4-(5-benzo(1,3)dioxol-5-yl-4-pyridin-2-yl-1H-imidazol-2-yl)benzamide] results in increased expression of LRRFIP1 mRNA (PMID 27188386)
- [NOG protein co-treated with Panobinostat co-treated with the compound co-treated with 4-(5-benzo(1,3)dioxol-5-yl-4-pyridin-2-yl-1H-imidazol-2-yl)benzamide] results in increased expression of LRRFIP1 mRNA (PMID 27188386)
- [NOG protein co-treated with Phenylmercuric Acetate co-treated with the compound co-treated with 4-(5-benzo(1,3)dioxol-5-yl-4-pyridin-2-yl-1H-imidazol-2-yl)benzamide] results in increased expression of LRRFIP1 mRNA (PMID 27188386)
- [NOG protein co-treated with Valproic Acid co-treated with the compound co-treated with 4-(5-benzo(1,3)dioxol-5-yl-4-pyridin-2-yl-1H-imidazol-2-yl)benzamide] results in increased expression of LRRFIP1 mRNA (PMID 27188386)
- [NOG protein co-treated with entinostat co-treated with the compound co-treated with 4-(5-benzo(1,3)dioxol-5-yl-4-pyridin-2-yl-1H-imidazol-2-yl)benzamide] results in increased expression of LRRK1 mRNA (PMID 27188386)
- [NOG protein co-treated with Valproic Acid co-treated with the compound co-treated with 4-(5-benzo(1,3)dioxol-5-yl-4-pyridin-2-yl-1H-imidazol-2-yl)benzamide] results in increased expression of LRRK2 mRNA (PMID 27188386)
- [NOG protein co-treated with trichostatin A co-treated with the compound co-treated with 4-(5-benzo(1,3)dioxol-5-yl-4-pyridin-2-yl-1H-imidazol-2-yl)benzamide] results in decreased expression of LRRN1 mRNA (PMID 27188386)
- [NOG protein co-treated with belinostat co-treated with the compound co-treated with 4-(5-benzo(1,3)dioxol-5-yl-4-pyridin-2-yl-1H-imidazol-2-yl)benzamide] results in increased expression of LRRN3 mRNA (PMID 27188386)
- [NOG protein co-treated with entinostat co-treated with the compound co-treated with 4-(5-benzo(1,3)dioxol-5-yl-4-pyridin-2-yl-1H-imidazol-2-yl)benzamide] results in increased expression of LRRN3 mRNA (PMID 27188386)
- [NOG protein co-treated with methylmercuric chloride co-treated with the compound co-treated with 4-(5-benzo(1,3)dioxol-5-yl-4-pyridin-2-yl-1H-imidazol-2-yl)benzamide] results in increased expression of LRRN3 mRNA (PMID 27188386)
- [NOG protein co-treated with Panobinostat co-treated with the compound co-treated with 4-(5-benzo(1,3)dioxol-5-yl-4-pyridin-2-yl-1H-imidazol-2-yl)benzamide] results in increased expression of LRRN3 mRNA (PMID 27188386)
- [NOG protein co-treated with Phenylmercuric Acetate co-treated with the compound co-treated with 4-(5-benzo(1,3)dioxol-5-yl-4-pyridin-2-yl-1H-imidazol-2-yl)benzamide] results in increased expression of LRRN3 mRNA (PMID 27188386)
- [NOG protein co-treated with trichostatin A co-treated with the compound co-treated with 4-(5-benzo(1,3)dioxol-5-yl-4-pyridin-2-yl-1H-imidazol-2-yl)benzamide] results in increased expression of LRRN3 mRNA (PMID 27188386)
- [NOG protein co-treated with Valproic Acid co-treated with the compound co-treated with 4-(5-benzo(1,3)dioxol-5-yl-4-pyridin-2-yl-1H-imidazol-2-yl)benzamide] results in increased expression of LRRN3 mRNA (PMID 27188386)
- [NOG protein co-treated with Vorinostat co-treated with the compound co-treated with 4-(5-benzo(1,3)dioxol-5-yl-4-pyridin-2-yl-1H-imidazol-2-yl)benzamide] results in increased expression of LRRN3 mRNA (PMID 27188386)
- [NOG protein co-treated with Panobinostat co-treated with the compound co-treated with 4-(5-benzo(1,3)dioxol-5-yl-4-pyridin-2-yl-1H-imidazol-2-yl)benzamide] results in increased expression of LRRN4 mRNA (PMID 27188386)
- [NOG protein co-treated with Valproic Acid co-treated with the compound co-treated with 4-(5-benzo(1,3)dioxol-5-yl-4-pyridin-2-yl-1H-imidazol-2-yl)benzamide] results in increased expression of LRRN4 mRNA (PMID 27188386)
- [NOG protein co-treated with belinostat co-treated with the compound co-treated with 4-(5-benzo(1,3)dioxol-5-yl-4-pyridin-2-yl-1H-imidazol-2-yl)benzamide] results in increased expression of LRRTM1 mRNA (PMID 27188386)
- [NOG protein co-treated with Panobinostat co-treated with the compound co-treated with 4-(5-benzo(1,3)dioxol-5-yl-4-pyridin-2-yl-1H-imidazol-2-yl)benzamide] results in increased expression of LRRTM1 mRNA (PMID 27188386)
- [NOG protein co-treated with Vorinostat co-treated with the compound co-treated with 4-(5-benzo(1,3)dioxol-5-yl-4-pyridin-2-yl-1H-imidazol-2-yl)benzamide] results in increased expression of LRRTM1 mRNA (PMID 27188386)
- [NOG protein co-treated with p-Chloromercuribenzoic Acid co-treated with the compound co-treated with 4-(5-benzo(1,3)dioxol-5-yl-4-pyridin-2-yl-1H-imidazol-2-yl)benzamide] results in decreased expression of LRRTM4 mRNA (PMID 27188386)
- [NOG protein co-treated with Phenylmercuric Acetate co-treated with the compound co-treated with 4-(5-benzo(1,3)dioxol-5-yl-4-pyridin-2-yl-1H-imidazol-2-yl)benzamide] results in decreased expression of LRRTM4 mRNA (PMID 27188386)
- [NOG protein co-treated with trichostatin A co-treated with the compound co-treated with 4-(5-benzo(1,3)dioxol-5-yl-4-pyridin-2-yl-1H-imidazol-2-yl)benzamide] results in decreased expression of LRRTM4 mRNA (PMID 27188386)
- [NOG protein co-treated with entinostat co-treated with the compound co-treated with 4-(5-benzo(1,3)dioxol-5-yl-4-pyridin-2-yl-1H-imidazol-2-yl)benzamide] results in decreased expression of LSAMP mRNA (PMID 27188386)
- [NOG protein co-treated with mercuric bromide co-treated with the compound co-treated with 4-(5-benzo(1,3)dioxol-5-yl-4-pyridin-2-yl-1H-imidazol-2-yl)benzamide] results in decreased expression of LSAMP mRNA (PMID 27188386)
- [NOG protein co-treated with Phenylmercuric Acetate co-treated with the compound co-treated with 4-(5-benzo(1,3)dioxol-5-yl-4-pyridin-2-yl-1H-imidazol-2-yl)benzamide] results in decreased expression of LSAMP mRNA (PMID 27188386)
- [NOG protein co-treated with Valproic Acid co-treated with the compound co-treated with 4-(5-benzo(1,3)dioxol-5-yl-4-pyridin-2-yl-1H-imidazol-2-yl)benzamide] results in decreased expression of LSAMP mRNA (PMID 27188386)
- [NOG protein co-treated with Valproic Acid co-treated with the compound co-treated with 4-(5-benzo(1,3)dioxol-5-yl-4-pyridin-2-yl-1H-imidazol-2-yl)benzamide] results in increased expression of LSM11 mRNA (PMID 27188386)
- [NOG protein co-treated with trichostatin A co-treated with the compound co-treated with 4-(5-benzo(1,3)dioxol-5-yl-4-pyridin-2-yl-1H-imidazol-2-yl)benzamide] results in decreased expression of LSM14B mRNA (PMID 27188386)
- [NOG protein co-treated with entinostat co-treated with the compound co-treated with 4-(5-benzo(1,3)dioxol-5-yl-4-pyridin-2-yl-1H-imidazol-2-yl)benzamide] results in decreased expression of LSM8 mRNA (PMID 27188386)
- [NOG protein co-treated with trichostatin A co-treated with the compound co-treated with 4-(5-benzo(1,3)dioxol-5-yl-4-pyridin-2-yl-1H-imidazol-2-yl)benzamide] results in decreased expression of LSM8 mRNA (PMID 27188386)
- [NOG protein co-treated with Valproic Acid co-treated with the compound co-treated with 4-(5-benzo(1,3)dioxol-5-yl-4-pyridin-2-yl-1H-imidazol-2-yl)benzamide] results in decreased expression of LSM8 mRNA (PMID 27188386)
- [NOG protein co-treated with trichostatin A co-treated with the compound co-treated with 4-(5-benzo(1,3)dioxol-5-yl-4-pyridin-2-yl-1H-imidazol-2-yl)benzamide] results in decreased expression of LSR mRNA (PMID 27188386)
- [NOG protein co-treated with Mercuric Chloride co-treated with the compound co-treated with 4-(5-benzo(1,3)dioxol-5-yl-4-pyridin-2-yl-1H-imidazol-2-yl)benzamide] results in decreased expression of LST1 mRNA (PMID 27188386)
- [NOG protein co-treated with Phenylmercuric Acetate co-treated with the compound co-treated with 4-(5-benzo(1,3)dioxol-5-yl-4-pyridin-2-yl-1H-imidazol-2-yl)benzamide] results in decreased expression of LTA4H mRNA (PMID 27188386)
- [NOG protein co-treated with Valproic Acid co-treated with the compound co-treated with 4-(5-benzo(1,3)dioxol-5-yl-4-pyridin-2-yl-1H-imidazol-2-yl)benzamide] results in increased expression of LTAP1 mRNA (PMID 27188386)
- [NOG protein co-treated with trichostatin A co-treated with the compound co-treated with 4-(5-benzo(1,3)dioxol-5-yl-4-pyridin-2-yl-1H-imidazol-2-yl)benzamide] results in increased expression of LTB mRNA (PMID 27188386)
- [NOG protein co-treated with trichostatin A co-treated with the compound co-treated with 4-(5-benzo(1,3)dioxol-5-yl-4-pyridin-2-yl-1H-imidazol-2-yl)benzamide] results in increased expression of LTBP1 mRNA (PMID 27188386)
- [NOG protein co-treated with Valproic Acid co-treated with the compound co-treated with 4-(5-benzo(1,3)dioxol-5-yl-4-pyridin-2-yl-1H-imidazol-2-yl)benzamide] results in increased expression of LTBP1 mRNA (PMID 27188386)
- [NOG protein co-treated with Vorinostat co-treated with the compound co-treated with 4-(5-benzo(1,3)dioxol-5-yl-4-pyridin-2-yl-1H-imidazol-2-yl)benzamide] results in decreased expression of LTBP3 mRNA (PMID 27188386)
- [NOG protein co-treated with Phenylmercuric Acetate co-treated with the compound co-treated with 4-(5-benzo(1,3)dioxol-5-yl-4-pyridin-2-yl-1H-imidazol-2-yl)benzamide] results in decreased expression of LTBP4 mRNA (PMID 27188386)
- [NOG protein co-treated with trichostatin A co-treated with the compound co-treated with 4-(5-benzo(1,3)dioxol-5-yl-4-pyridin-2-yl-1H-imidazol-2-yl)benzamide] results in decreased expression of LTN1 mRNA (PMID 27188386)
- [NOG protein co-treated with Valproic Acid co-treated with the compound co-treated with 4-(5-benzo(1,3)dioxol-5-yl-4-pyridin-2-yl-1H-imidazol-2-yl)benzamide] results in decreased expression of LUC7L mRNA (PMID 27188386)
- [NOG protein co-treated with Phenylmercuric Acetate co-treated with the compound co-treated with 4-(5-benzo(1,3)dioxol-5-yl-4-pyridin-2-yl-1H-imidazol-2-yl)benzamide] results in increased expression of LUM mRNA (PMID 27188386)
- [NOG protein co-treated with Valproic Acid co-treated with the compound co-treated with 4-(5-benzo(1,3)dioxol-5-yl-4-pyridin-2-yl-1H-imidazol-2-yl)benzamide] results in increased expression of LUM mRNA (PMID 27188386)
- [NOG protein co-treated with trichostatin A co-treated with the compound co-treated with 4-(5-benzo(1,3)dioxol-5-yl-4-pyridin-2-yl-1H-imidazol-2-yl)benzamide] results in decreased expression of LUZP1 mRNA (PMID 27188386)
- [NOG protein co-treated with mercuric bromide co-treated with the compound co-treated with 4-(5-benzo(1,3)dioxol-5-yl-4-pyridin-2-yl-1H-imidazol-2-yl)benzamide] results in increased expression of LY6K mRNA (PMID 27188386)
- [NOG protein co-treated with Phenylmercuric Acetate co-treated with the compound co-treated with 4-(5-benzo(1,3)dioxol-5-yl-4-pyridin-2-yl-1H-imidazol-2-yl)benzamide] results in increased expression of LY6K mRNA (PMID 27188386)
- [NOG protein co-treated with Valproic Acid co-treated with the compound co-treated with 4-(5-benzo(1,3)dioxol-5-yl-4-pyridin-2-yl-1H-imidazol-2-yl)benzamide] results in decreased expression of LY6S-AS1 mRNA (PMID 27188386)
- [NOG protein co-treated with entinostat co-treated with the compound co-treated with 4-(5-benzo(1,3)dioxol-5-yl-4-pyridin-2-yl-1H-imidazol-2-yl)benzamide] results in increased expression of LY75 mRNA (PMID 27188386)
- [NOG protein co-treated with Panobinostat co-treated with the compound co-treated with 4-(5-benzo(1,3)dioxol-5-yl-4-pyridin-2-yl-1H-imidazol-2-yl)benzamide] results in increased expression of LY75 mRNA (PMID 27188386)
- [NOG protein co-treated with Phenylmercuric Acetate co-treated with the compound co-treated with 4-(5-benzo(1,3)dioxol-5-yl-4-pyridin-2-yl-1H-imidazol-2-yl)benzamide] results in increased expression of LY96 mRNA (PMID 27188386)
- [NOG protein co-treated with entinostat co-treated with the compound co-treated with 4-(5-benzo(1,3)dioxol-5-yl-4-pyridin-2-yl-1H-imidazol-2-yl)benzamide] results in increased expression of LYN mRNA (PMID 27188386)
- [NOG protein co-treated with methylmercuric chloride co-treated with the compound co-treated with 4-(5-benzo(1,3)dioxol-5-yl-4-pyridin-2-yl-1H-imidazol-2-yl)benzamide] results in increased expression of LYN mRNA (PMID 27188386)
- [NOG protein co-treated with Panobinostat co-treated with the compound co-treated with 4-(5-benzo(1,3)dioxol-5-yl-4-pyridin-2-yl-1H-imidazol-2-yl)benzamide] results in increased expression of LYN mRNA (PMID 27188386)
- [NOG protein co-treated with Phenylmercuric Acetate co-treated with the compound co-treated with 4-(5-benzo(1,3)dioxol-5-yl-4-pyridin-2-yl-1H-imidazol-2-yl)benzamide] results in increased expression of LYN mRNA (PMID 27188386)
- [NOG protein co-treated with trichostatin A co-treated with the compound co-treated with 4-(5-benzo(1,3)dioxol-5-yl-4-pyridin-2-yl-1H-imidazol-2-yl)benzamide] results in increased expression of LYN mRNA (PMID 27188386)
- [NOG protein co-treated with Valproic Acid co-treated with the compound co-treated with 4-(5-benzo(1,3)dioxol-5-yl-4-pyridin-2-yl-1H-imidazol-2-yl)benzamide] results in increased expression of LYN mRNA (PMID 27188386)
- [NOG protein co-treated with Vorinostat co-treated with the compound co-treated with 4-(5-benzo(1,3)dioxol-5-yl-4-pyridin-2-yl-1H-imidazol-2-yl)benzamide] results in increased expression of LYN mRNA (PMID 27188386)
- [NOG protein co-treated with Phenylmercuric Acetate co-treated with the compound co-treated with 4-(5-benzo(1,3)dioxol-5-yl-4-pyridin-2-yl-1H-imidazol-2-yl)benzamide] results in increased expression of LYPD1 mRNA (PMID 27188386)
- [NOG protein co-treated with trichostatin A co-treated with the compound co-treated with 4-(5-benzo(1,3)dioxol-5-yl-4-pyridin-2-yl-1H-imidazol-2-yl)benzamide] results in increased expression of LYPD1 mRNA (PMID 27188386)
- [NOG protein co-treated with Valproic Acid co-treated with the compound co-treated with 4-(5-benzo(1,3)dioxol-5-yl-4-pyridin-2-yl-1H-imidazol-2-yl)benzamide] results in decreased expression of LYPD1 mRNA (PMID 27188386)
- [NOG protein co-treated with Vorinostat co-treated with the compound co-treated with 4-(5-benzo(1,3)dioxol-5-yl-4-pyridin-2-yl-1H-imidazol-2-yl)benzamide] results in increased expression of LYPD1 mRNA (PMID 27188386)
- [NOG protein co-treated with entinostat co-treated with the compound co-treated with 4-(5-benzo(1,3)dioxol-5-yl-4-pyridin-2-yl-1H-imidazol-2-yl)benzamide] results in increased expression of LYPD3 mRNA (PMID 27188386)
- [NOG protein co-treated with Panobinostat co-treated with the compound co-treated with 4-(5-benzo(1,3)dioxol-5-yl-4-pyridin-2-yl-1H-imidazol-2-yl)benzamide] results in increased expression of LYPD3 mRNA (PMID 27188386)
- [NOG protein co-treated with Valproic Acid co-treated with the compound co-treated with 4-(5-benzo(1,3)dioxol-5-yl-4-pyridin-2-yl-1H-imidazol-2-yl)benzamide] results in increased expression of LYPD3 mRNA (PMID 27188386)
- [NOG protein co-treated with Phenylmercuric Acetate co-treated with the compound co-treated with 4-(5-benzo(1,3)dioxol-5-yl-4-pyridin-2-yl-1H-imidazol-2-yl)benzamide] results in increased expression of LYPD6 mRNA (PMID 27188386)
- [NOG protein co-treated with Valproic Acid co-treated with the compound co-treated with 4-(5-benzo(1,3)dioxol-5-yl-4-pyridin-2-yl-1H-imidazol-2-yl)benzamide] results in increased expression of LYPD6 mRNA (PMID 27188386)
- [NOG protein co-treated with Phenylmercuric Acetate co-treated with the compound co-treated with 4-(5-benzo(1,3)dioxol-5-yl-4-pyridin-2-yl-1H-imidazol-2-yl)benzamide] results in increased expression of LYPD6B mRNA (PMID 27188386)
- [NOG protein co-treated with Valproic Acid co-treated with the compound co-treated with 4-(5-benzo(1,3)dioxol-5-yl-4-pyridin-2-yl-1H-imidazol-2-yl)benzamide] results in increased expression of LYPD6B mRNA (PMID 27188386)
- [NOG protein co-treated with trichostatin A co-treated with the compound co-treated with 4-(5-benzo(1,3)dioxol-5-yl-4-pyridin-2-yl-1H-imidazol-2-yl)benzamide] results in decreased expression of LYRM2 mRNA (PMID 27188386)
- [NOG protein co-treated with Valproic Acid co-treated with the compound co-treated with 4-(5-benzo(1,3)dioxol-5-yl-4-pyridin-2-yl-1H-imidazol-2-yl)benzamide] results in decreased expression of LYRM9 mRNA (PMID 27188386)
- [NOG protein co-treated with Panobinostat co-treated with the compound co-treated with 4-(5-benzo(1,3)dioxol-5-yl-4-pyridin-2-yl-1H-imidazol-2-yl)benzamide] results in increased expression of LYSMD2 mRNA (PMID 27188386)
- [NOG protein co-treated with Valproic Acid co-treated with the compound co-treated with 4-(5-benzo(1,3)dioxol-5-yl-4-pyridin-2-yl-1H-imidazol-2-yl)benzamide] results in increased expression of LYSMD2 mRNA (PMID 27188386)
- [NOG protein co-treated with Vorinostat co-treated with the compound co-treated with 4-(5-benzo(1,3)dioxol-5-yl-4-pyridin-2-yl-1H-imidazol-2-yl)benzamide] results in increased expression of LYSMD2 mRNA (PMID 27188386)
- [NOG protein co-treated with trichostatin A co-treated with the compound co-treated with 4-(5-benzo(1,3)dioxol-5-yl-4-pyridin-2-yl-1H-imidazol-2-yl)benzamide] results in increased expression of LYST mRNA (PMID 27188386)
- [NOG protein co-treated with Valproic Acid co-treated with the compound co-treated with 4-(5-benzo(1,3)dioxol-5-yl-4-pyridin-2-yl-1H-imidazol-2-yl)benzamide] results in increased expression of LYST mRNA (PMID 27188386)
- [NOG protein co-treated with mercuric bromide co-treated with the compound co-treated with 4-(5-benzo(1,3)dioxol-5-yl-4-pyridin-2-yl-1H-imidazol-2-yl)benzamide] results in increased expression of LYVE1 mRNA (PMID 27188386)
- [NOG protein co-treated with belinostat co-treated with the compound co-treated with 4-(5-benzo(1,3)dioxol-5-yl-4-pyridin-2-yl-1H-imidazol-2-yl)benzamide] results in increased expression of LYZL6 mRNA (PMID 27188386)
- [NOG protein co-treated with entinostat co-treated with the compound co-treated with 4-(5-benzo(1,3)dioxol-5-yl-4-pyridin-2-yl-1H-imidazol-2-yl)benzamide] results in increased expression of LYZL6 mRNA (PMID 27188386)
- [NOG protein co-treated with Panobinostat co-treated with the compound co-treated with 4-(5-benzo(1,3)dioxol-5-yl-4-pyridin-2-yl-1H-imidazol-2-yl)benzamide] results in increased expression of LYZL6 mRNA (PMID 27188386)
- [NOG protein co-treated with Valproic Acid co-treated with the compound co-treated with 4-(5-benzo(1,3)dioxol-5-yl-4-pyridin-2-yl-1H-imidazol-2-yl)benzamide] results in increased expression of LYZL6 mRNA (PMID 27188386)
- [NOG protein co-treated with p-Chloromercuribenzoic Acid co-treated with the compound co-treated with 4-(5-benzo(1,3)dioxol-5-yl-4-pyridin-2-yl-1H-imidazol-2-yl)benzamide] results in decreased expression of LZTFL1 mRNA (PMID 27188386)
- [NOG protein co-treated with entinostat co-treated with the compound co-treated with 4-(5-benzo(1,3)dioxol-5-yl-4-pyridin-2-yl-1H-imidazol-2-yl)benzamide] results in increased expression of LZTS1 mRNA (PMID 27188386)
- [NOG protein co-treated with mercuric bromide co-treated with the compound co-treated with 4-(5-benzo(1,3)dioxol-5-yl-4-pyridin-2-yl-1H-imidazol-2-yl)benzamide] results in increased expression of LZTS1 mRNA (PMID 27188386)
- [NOG protein co-treated with Panobinostat co-treated with the compound co-treated with 4-(5-benzo(1,3)dioxol-5-yl-4-pyridin-2-yl-1H-imidazol-2-yl)benzamide] results in increased expression of LZTS1 mRNA (PMID 27188386)
- [NOG protein co-treated with Phenylmercuric Acetate co-treated with the compound co-treated with 4-(5-benzo(1,3)dioxol-5-yl-4-pyridin-2-yl-1H-imidazol-2-yl)benzamide] results in increased expression of LZTS1 mRNA (PMID 27188386)
- [NOG protein co-treated with trichostatin A co-treated with the compound co-treated with 4-(5-benzo(1,3)dioxol-5-yl-4-pyridin-2-yl-1H-imidazol-2-yl)benzamide] results in increased expression of LZTS1 mRNA (PMID 27188386)
- [NOG protein co-treated with Valproic Acid co-treated with the compound co-treated with 4-(5-benzo(1,3)dioxol-5-yl-4-pyridin-2-yl-1H-imidazol-2-yl)benzamide] results in increased expression of LZTS1 mRNA (PMID 27188386)
- [NOG protein co-treated with Vorinostat co-treated with the compound co-treated with 4-(5-benzo(1,3)dioxol-5-yl-4-pyridin-2-yl-1H-imidazol-2-yl)benzamide] results in increased expression of LZTS1 mRNA (PMID 27188386)
- [NOG protein co-treated with Vorinostat co-treated with the compound co-treated with 4-(5-benzo(1,3)dioxol-5-yl-4-pyridin-2-yl-1H-imidazol-2-yl)benzamide] results in increased expression of MAB21L1 mRNA (PMID 27188386)
- [NOG protein co-treated with entinostat co-treated with the compound co-treated with 4-(5-benzo(1,3)dioxol-5-yl-4-pyridin-2-yl-1H-imidazol-2-yl)benzamide] results in decreased expression of MAB21L2 mRNA (PMID 27188386)
- [NOG protein co-treated with mercuric bromide co-treated with the compound co-treated with 4-(5-benzo(1,3)dioxol-5-yl-4-pyridin-2-yl-1H-imidazol-2-yl)benzamide] results in decreased expression of MAB21L2 mRNA (PMID 27188386)
- [NOG protein co-treated with methylmercuric chloride co-treated with the compound co-treated with 4-(5-benzo(1,3)dioxol-5-yl-4-pyridin-2-yl-1H-imidazol-2-yl)benzamide] results in increased expression of MAB21L2 mRNA (PMID 27188386)
- [NOG protein co-treated with Panobinostat co-treated with the compound co-treated with 4-(5-benzo(1,3)dioxol-5-yl-4-pyridin-2-yl-1H-imidazol-2-yl)benzamide] results in decreased expression of MAB21L2 mRNA (PMID 27188386)
- [NOG protein co-treated with p-Chloromercuribenzoic Acid co-treated with the compound co-treated with 4-(5-benzo(1,3)dioxol-5-yl-4-pyridin-2-yl-1H-imidazol-2-yl)benzamide] results in decreased expression of MAB21L2 mRNA (PMID 27188386)
- [NOG protein co-treated with Phenylmercuric Acetate co-treated with the compound co-treated with 4-(5-benzo(1,3)dioxol-5-yl-4-pyridin-2-yl-1H-imidazol-2-yl)benzamide] results in decreased expression of MAB21L2 mRNA (PMID 27188386)
- [NOG protein co-treated with trichostatin A co-treated with the compound co-treated with 4-(5-benzo(1,3)dioxol-5-yl-4-pyridin-2-yl-1H-imidazol-2-yl)benzamide] results in decreased expression of MAB21L2 mRNA (PMID 27188386)
- [NOG protein co-treated with Valproic Acid co-treated with the compound co-treated with 4-(5-benzo(1,3)dioxol-5-yl-4-pyridin-2-yl-1H-imidazol-2-yl)benzamide] results in decreased expression of MAB21L2 mRNA (PMID 27188386)
- [NOG protein co-treated with belinostat co-treated with the compound co-treated with 4-(5-benzo(1,3)dioxol-5-yl-4-pyridin-2-yl-1H-imidazol-2-yl)benzamide] results in increased expression of MACC1 mRNA (PMID 27188386)
- [NOG protein co-treated with entinostat co-treated with the compound co-treated with 4-(5-benzo(1,3)dioxol-5-yl-4-pyridin-2-yl-1H-imidazol-2-yl)benzamide] results in increased expression of MACC1 mRNA (PMID 27188386)
- [NOG protein co-treated with mercuric bromide co-treated with the compound co-treated with 4-(5-benzo(1,3)dioxol-5-yl-4-pyridin-2-yl-1H-imidazol-2-yl)benzamide] results in increased expression of MACC1 mRNA (PMID 27188386)
- [NOG protein co-treated with Panobinostat co-treated with the compound co-treated with 4-(5-benzo(1,3)dioxol-5-yl-4-pyridin-2-yl-1H-imidazol-2-yl)benzamide] results in increased expression of MACC1 mRNA (PMID 27188386)
- [NOG protein co-treated with p-Chloromercuribenzoic Acid co-treated with the compound co-treated with 4-(5-benzo(1,3)dioxol-5-yl-4-pyridin-2-yl-1H-imidazol-2-yl)benzamide] results in increased expression of MACC1 mRNA (PMID 27188386)
- [NOG protein co-treated with Phenylmercuric Acetate co-treated with the compound co-treated with 4-(5-benzo(1,3)dioxol-5-yl-4-pyridin-2-yl-1H-imidazol-2-yl)benzamide] results in increased expression of MACC1 mRNA (PMID 27188386)
- [NOG protein co-treated with trichostatin A co-treated with the compound co-treated with 4-(5-benzo(1,3)dioxol-5-yl-4-pyridin-2-yl-1H-imidazol-2-yl)benzamide] results in increased expression of MACC1 mRNA (PMID 27188386)
- [NOG protein co-treated with Valproic Acid co-treated with the compound co-treated with 4-(5-benzo(1,3)dioxol-5-yl-4-pyridin-2-yl-1H-imidazol-2-yl)benzamide] results in increased expression of MACC1 mRNA (PMID 27188386)
- [NOG protein co-treated with trichostatin A co-treated with the compound co-treated with 4-(5-benzo(1,3)dioxol-5-yl-4-pyridin-2-yl-1H-imidazol-2-yl)benzamide] results in decreased expression of MACF1 mRNA (PMID 27188386)
- [NOG protein co-treated with trichostatin A co-treated with the compound co-treated with 4-(5-benzo(1,3)dioxol-5-yl-4-pyridin-2-yl-1H-imidazol-2-yl)benzamide] results in increased expression of MACIR mRNA (PMID 27188386)
- [NOG protein co-treated with Valproic Acid co-treated with the compound co-treated with 4-(5-benzo(1,3)dioxol-5-yl-4-pyridin-2-yl-1H-imidazol-2-yl)benzamide] results in increased expression of MACIR mRNA (PMID 27188386)
- [NOG protein co-treated with Phenylmercuric Acetate co-treated with the compound co-treated with 4-(5-benzo(1,3)dioxol-5-yl-4-pyridin-2-yl-1H-imidazol-2-yl)benzamide] results in decreased expression of MACROD1 mRNA (PMID 27188386)
- [NOG protein co-treated with entinostat co-treated with the compound co-treated with 4-(5-benzo(1,3)dioxol-5-yl-4-pyridin-2-yl-1H-imidazol-2-yl)benzamide] results in decreased expression of MACROD2 mRNA (PMID 27188386)
- [NOG protein co-treated with Panobinostat co-treated with the compound co-treated with 4-(5-benzo(1,3)dioxol-5-yl-4-pyridin-2-yl-1H-imidazol-2-yl)benzamide] results in decreased expression of MACROD2 mRNA (PMID 27188386)
- [NOG protein co-treated with Phenylmercuric Acetate co-treated with the compound co-treated with 4-(5-benzo(1,3)dioxol-5-yl-4-pyridin-2-yl-1H-imidazol-2-yl)benzamide] results in decreased expression of MACROD2 mRNA (PMID 27188386)
- [NOG protein co-treated with trichostatin A co-treated with the compound co-treated with 4-(5-benzo(1,3)dioxol-5-yl-4-pyridin-2-yl-1H-imidazol-2-yl)benzamide] results in decreased expression of MACROD2 mRNA (PMID 27188386)
- [NOG protein co-treated with Valproic Acid co-treated with the compound co-treated with 4-(5-benzo(1,3)dioxol-5-yl-4-pyridin-2-yl-1H-imidazol-2-yl)benzamide] results in decreased expression of MACROD2 mRNA (PMID 27188386)
- [NOG protein co-treated with belinostat co-treated with the compound co-treated with 4-(5-benzo(1,3)dioxol-5-yl-4-pyridin-2-yl-1H-imidazol-2-yl)benzamide] results in decreased expression of MACROH2A1 mRNA (PMID 27188386)
- [NOG protein co-treated with entinostat co-treated with the compound co-treated with 4-(5-benzo(1,3)dioxol-5-yl-4-pyridin-2-yl-1H-imidazol-2-yl)benzamide] results in decreased expression of MACROH2A1 mRNA (PMID 27188386)
- [NOG protein co-treated with mercuric bromide co-treated with the compound co-treated with 4-(5-benzo(1,3)dioxol-5-yl-4-pyridin-2-yl-1H-imidazol-2-yl)benzamide] results in decreased expression of MACROH2A1 mRNA (PMID 27188386)
- [NOG protein co-treated with Panobinostat co-treated with the compound co-treated with 4-(5-benzo(1,3)dioxol-5-yl-4-pyridin-2-yl-1H-imidazol-2-yl)benzamide] results in decreased expression of MACROH2A1 mRNA (PMID 27188386)

Compound: dorsomorphin (MeSH C516138)
